SRP9 (signal recognition particle 9kDa)
Signalling relations curated in SPIKE. Organism: Homo sapiens.

Interacts with: SRP14 [PMID 11089964]; GRB2 (Y2H) [PMID 17145710]; EPB41 (Y2H) [PMID 17145710]